Ampd3 (MGI:MGI:1096344)
Organism: Mus musculus
Type: Gene Ontology causal activity model

Annotated activities:
- Ampd3 has AMP deaminase activity; occurs in heart [mutant phenotype: PMID 23078545, PMID 23911318, PMID 24940686]
- Ampd3 has AMP deaminase activity; occurs in metanephros [mutant phenotype: PMID 23078545, PMID 24940686]
- Ampd3 has AMP deaminase activity; occurs in blood [mutant phenotype: PMID 24940686]
- Ampd3 has AMP deaminase activity; occurs in liver [mutant phenotype: PMID 23078545, PMID 23911318]
- Ampd3 has AMP deaminase activity [direct assay: PMID 9133604]
- Ampd3 has AMP deaminase activity; occurs in erythrocyte [mutant phenotype: PMID 23078545]
- Ampd3 has AMP deaminase activity; occurs in brain [mutant phenotype: PMID 23911318]
- Ampd3 has AMP deaminase activity; occurs in lung [mutant phenotype: PMID 23542464]
- Ampd3 acts causally upstream of or within IMP biosynthetic process (occurs in metanephros) [mutant phenotype: PMID 23078545]
- Ampd3 acts causally upstream of or within IMP biosynthetic process (occurs in liver) [mutant phenotype: PMID 23078545, PMID 23911318]
- Ampd3 acts causally upstream of or within energy homeostasis (occurs in heart) [mutant phenotype: PMID 23911318]
- Ampd3 acts causally upstream of or within IMP biosynthetic process (occurs in erythrocyte) [mutant phenotype: PMID 23078545]
- Ampd3 acts causally upstream of or within IMP biosynthetic process (occurs in heart) [mutant phenotype: PMID 23078545, PMID 23911318]
- Ampd3 acts causally upstream of or within ATP metabolic process [mutant phenotype: PMID 23439682]
- Ampd3 acts causally upstream of or within energy homeostasis (occurs in brain) [mutant phenotype: PMID 23911318]
- Ampd3 acts causally upstream of or within ADP metabolic process [mutant phenotype: PMID 23439682]
- Ampd3 acts causally upstream of or within IMP biosynthetic process [direct assay: PMID 9133604]
- Ampd3 acts causally upstream of or within IMP biosynthetic process (occurs in brain) [mutant phenotype: PMID 23911318]
- Ampd3 acts causally upstream of or within energy homeostasis (occurs in liver) [mutant phenotype: PMID 23911318]
- Ampd3 acts causally upstream of or within IMP biosynthetic process (occurs in lung) [mutant phenotype: PMID 23542464]
- Ampd3 acts causally upstream of or within AMP metabolic process [mutant phenotype: PMID 23439682]